Regulon: Glycine regulon
Organism: Staphylococcus aureus subsp. aureus N315
Source: RegPrecise 3
Regulator type: RNA regulatory element
Size: 3 genes in 1 operons
Method: comparative genomics reconstruction; positions are relative to the first gene's start codon
Biological process: Glycine metabolism
Effector: Glycine
Regulator family: RF00504
Regulog: Glycine - Staphylococcaceae

Regulated operons:
- gcvT-gcvP1-gcvP2. Element: AGTGATCAGTATTAG... at -173 (score 68.1). Genes: gcvT (SA1367): Aminomethyltransferase (glycine cleavage system T protein) (EC 2.1.2.10); gcvP1 (SA1366): Glycine dehydrogenase [decarboxylating] (glycine cleavage system P1 protein) (EC 1.4.4.2); gcvP2 (SA1365): Glycine dehydrogenase [decarboxylating] (glycine cleavage system P2 protein) (EC 1.4.4.2).
